# alpha-1,2-mannosyltransferase
KEGG ortholog K03846
Symbol: ALG9
EC: 2.4.1.259, 2.4.1.261

Reactions catalysed
- Dolichyl phosphate D-mannose + G10595 <=> Dolichyl phosphate + G10596 (R06259)
- Dolichyl phosphate D-mannose + G10597 <=> Dolichyl phosphate + G00007 (R06261)

Pathways
- N-Glycan biosynthesis (map00510)
- Various types of N-glycan biosynthesis (map00513)
- Metabolic pathways (map01100)

Modules
- N-glycan precursor biosynthesis (M00055)

Diseases
- Congenital disorders of glycosylation type I (H00118)
- Gillessen-Kaesbach-Nishimura syndrome (H02956)

Functional classification
- KEGG Orthology (KO) > Brite Hierarchies > Protein families: metabolism > Glycosyltransferases
- Enzymes > 2. Transferases > 2.4  Glycosyltransferases > 2.4.1  Hexosyltransferases > 2.4.1.259  dolichyl-P-Man:Man6GlcNAc2-PP-dolichol alpha-1,2-mannosyltransferase
- Enzymes > 2. Transferases > 2.4  Glycosyltransferases > 2.4.1  Hexosyltransferases > 2.4.1.261  dolichyl-P-Man:Man8GlcNAc2-PP-dolichol alpha-1,2-mannosyltransferase
- Glycosyltransferases > N-Glycan biosynthesis > Dol-linked oligosaccharide
- Glycosyltransferase reactions [br08203.html] > Mannosyltransferase reactions

Genes in model organisms
- Homo sapiens (human): ALG9
- Mus musculus (house mouse): Alg9
- Drosophila melanogaster (fruit fly): Alg9
- Caenorhabditis elegans (nematode): algn-9
- Saccharomyces cerevisiae (budding yeast): ALG9
- Arabidopsis thaliana (thale cress): EBS3
- Rattus norvegicus (rat): Alg9
- Danio rerio (zebrafish): alg9
- Schizosaccharomyces pombe (fission yeast): alg9
- Oryza sativa japonica (Japanese rice): 4325533

Cross-references
- GO: 0000026
- CAZy: GT22

References
- Frank CG et al. Identification and functional analysis of a defect in the human ALG9 gene: definition of congenital disorder of glycosylation type IL. Am J Hum Genet 75:146-50 (2004) doi:10.1086/422367
